PRDX2: pathway-derived functional interactions
Reactome functional interaction network. Organism: Homo sapiens.

PRDX2 acts on [catalysis] TXN.
PRDX2 is acted on by [catalysis] CDK5, CDK5R1.
PRDX2 is acted on by [expression control] JUND, SRF.